EC 2.7.1.228: mannosyl-inositol-phosphoceramide inositolphosphotransferase (BRENDA)
MetaCyc pathways: sphingolipid biosynthesis (yeast)

Protein:
- Saccharomyces cerevisiae, Saccharomyces cerevisiae BY4741 [Im 2003]
- IPT1 (P38954); Saccharomyces cerevisiae [Dickson 1997]

Natural substrates and products:
- 1-phosphatidyl-1D-myo-inositol + a very-long-chain mannosylinositol phospho-(2'R)-2'-hydroxyphytoceramide -> 1,2-diacyl-sn-glycerol + a very-long-chain mannosyl-diphosphoinositol-(2'R)-2'-hydroxyphytoceramide; Saccharomyces cerevisiae [Dickson 1997]

Inhibitors (-):
- auaA; Saccharomyces cerevisiae [Dickson 1997]

Function:
- physiological function (Ipt1 (inositolphosphotransferase 1) is required for synthesis of mannose-(inositol-P)2-ceramide. An Ipt1-deletion strain fails to accumulate mannose-(inositol-P)2-ceramide and instead accumulates increased amounts of the precursor mannose-inositol-P-ceramide. The mutant also fails to incorporate radioactive precursors into mannose-(inositol-P)2-ceramide, and membranes prepared from it do not incorporate [3H-inositol]phosphatidylinositol into mannose-(inositol-P)2-ceramide. An Ipt1-deletion mutant has no severe phenotypic effects but is slightly more resistant to growth inhibition by calcium ions); Saccharomyces cerevisiae [Dickson 1997]
- physiological function when grown in half-strength potato dextrose medium, an Ipt1 deletion mutant is sensitive to bacterial cyclic lipodepsipeptide syringomycin E and plant defensin AMP1 and produces small amounts of mannosyldiinositolphosphoceramide. Susceptibility of Saccharomyces cerevisiae for the antifungal peptides syringomycin E and AMP1 depends on the presence of mannosyldiinositolphosphoceramide and not necessarily on a functional IPT1 gene Saccharomyces cerevisiae; Saccharomyces cerevisiae [Im 2003]

Names used:
- IPT1; Saccharomyces cerevisiae [Dickson 1997]
- YDR072c; Saccharomyces cerevisiae [Dickson 1997]

References:
[Im 2003] Im, Y.; Idkowiak-Baldys, J.; Thevissen, K.; Cammue, B.; Takemoto, J. IPT1-independent sphingolipid biosynthesis and yeast inhibition by syringomycin E and plant defensin DmAMP1 (2003), FEMS Microbiol. Lett., 223, 199-203 .
[Dickson 1997] Dickson, R.; Nagiec, E.; Wells, G.; Nagiec, M.; Lester, R. Synthesis of mannose-(inositol-P)2-ceramide, the major sphingolipid in Saccharomyces cerevisiae, requires the IPT1 (YDR072c) gene (1997), J. Biol. Chem., 272, 29620-29625 .